MNXR181672: aldehyde dehydrogenase [NAD(P)+]

Reaction: neoabietadienal + NADP(+) + H2O = 2 H(+) + (5Z,8Z,11Z,14Z,17Z)-eicosapentaenoate + NADPH
Mass and charge balanced.
Compounds:
- neoabietadienal (MNXM165010; metacycM:CPD-8711), C20H30O, charge 0, SMILES CC(C)=C1C=C2CCC3[C@](C)(CCC[C@@]3(C)C=O)[C@H]2CC1
- NADP(+) (MNXM5; chebi:58349), C21H25N7O17P3, charge -3, SMILES NC(=O)C1=CC=C[N+]([C@@H]2O[C@H](COP(=O)([O-])OP(=O)([O-])OC[C@H]3O[C@@H](N4C=NC5=C4N=CN=C5N)[C@H](OP(=O)([O-])[O-])[C@@H]3O)[C@@H](O)[C@H]2O)=C1
- H2O (WATER; mnx:WATER), H2O, charge 0, SMILES [H]O[H]
- H(+) (MNXM1; mnx:PROTON), H, charge 1, SMILES [H+]
- (5Z,8Z,11Z,14Z,17Z)-eicosapentaenoate (MNXM727959; chebi:58562), C20H29O2, charge -1, SMILES CC/C=C\C/C=C\C/C=C\C/C=C\C/C=C\CCCC(=O)[O-]
- NADPH (MNXM738702; chebi:57783), C21H26N7O17P3, charge -4, SMILES NC(=O)C1=CN([C@@H]2O[C@H](COP(=O)([O-])OP(=O)([O-])OC[C@H]3O[C@@H](N4C=NC5=C4N=CN=C5N)[C@H](OP(=O)([O-])[O-])[C@@H]3O)[C@@H](O)[C@H]2O)C=CC1
EC numbers: 1.2.1.5 (aldehyde dehydrogenase [NAD(P)(+)])

The same reaction in each source database:
- ModelSEED rxn36353 (aldehyde dehydrogenase [NAD(P)+]; ALDEHYDE-DEHYDROGENASE-NADORNOP+-RXN.c.metaexp.5Z8Z11Z14Z17Z-EICOSAPENTAENOATE_CPD-8711_NADP_NADPH; ALDH; aldehyde:NAD(P)+ oxidoreductase): H2O + NADP + neoabietadienal = NADPH + 2 H+ + Eicosapentaenoic acid
